Pathway: glycerophospholipid metabolism
Organism: Francisella tularensis subsp. novicida (strain ATCC 15482 / CCUG 33449 / U112)

Class: Membrane lipid metabolism

Member: Glycerol-3-phosphate dehydrogenase [NAD(P)+], gene gpsA (FTN_0397), UniProt A0Q4Y5, EC 1.1.1.94
  dihydroxyacetone phosphate + NADH + H(+) => sn-glycerol 3-phosphate + NAD(+) [RHEA:11092]
  dihydroxyacetone phosphate + NADPH + H(+) => sn-glycerol 3-phosphate + NADP(+) [RHEA:11096]
  Location: Cytoplasm
  Function: Catalyzes the reduction of the glycolytic intermediate dihydroxyacetone phosphate (DHAP) to sn-glycerol 3-phosphate (G3P), the key precursor for phospholipid synthesis.
  Evidence for the pathway: by sequence model
